Subunit: EIF2S3
Organism: Homo sapiens

Complexes listed under this subunit:
- PPP1R15A, EIF2S1, EIF2S3 [PDB; PDB:8qzz]
- CDC123 x2, EIF2S3 x2 [PDB; PDB:8phd, PDB:8phv]
- HT_DM_Cluster253: SUV39H1, EEF1G, EIF2S3, SUV39H2, OSGEP [Compleat; PMID 22036573]
- Ternary_GTP_eIF2_tRNA_complex: CHEBI:15996, CHEBI:16635, EIF2S1, EIF2S2, EIF2S3 [SIGNOR]
- HT_SC_Cluster31: CDC123, EIF2S1, EIF2S2, EIF2S3, EIF2B2, EIF2B5, EIF2B1, EIF2B3, EIF2B4 [Compleat]
- EIF2S1 x2, EIF2S3 x2, EIF2B2 x2, EIF2B5 x2, EIF2B1 x2, EIF2B3 x2, EIF2B4 x2 [PDB; PDB:6o81, PDB:6o85]
- EIF2S1, EIF2S2, EIF2S3, EIF2B2 x2, EIF2B5 x2, EIF2B1 x2, EIF2B3 x2, EIF2B4 x2 [PDB; PDB:6k71, PDB:7d43, PDB:6k72]
- eIF2: EIF2S1, EIF2S2, EIF2S3 [Compleat, ComplexPortal, PDB, hu.MAP3; PMID 16288713, 8417348, 18639529, 14755292, 23063529; PDB:6ybv]